Organism: Homo sapiens
Source: CollecTRI
Content: signed transcription factor to target gene interactions collected from curated and text-mined resources

Activated targets (1):
- SCX (scleraxis bHLH transcription factor): GOA; PMID 18361414

Targets with no sign in the literature, counted as activated by default (6):
- PAX3 (paired box 3): GEREDB; PMID 17477400
- MKX (mohawk homeobox): GEREDB; PMID 16408284
- TNMD (tenomodulin): ExTRI; PMID 22510437
- NKX3-1 (NK3 homeobox 1): GEREDB; PMID 17477400
- TKT (transketolase): ExTRI; PMID 6320166
- NKX3-2 (NK3 homeobox 2): GEREDB; PMID 17477400

Transcription factor: TCF15 (transcription factor 15)
